# Cytochrome c oxidase, mitochondrial

Organism: Bos taurus
Source: CORUM
Purification: far western blotting; coimmunoprecipitation
Reference: PMID 6303162

Cytochrome oxidase (COX) is the fourth complex ofthe mitochondrial respiratory chain. It transfers electrons fromferrocytochrome c to molecular oxygen.

Subunits (13):
- COX5A (cytochrome c oxidase subunit 5A): Cytochrome c oxidase subunit 5A, mitochondrial
- COX5B (cytochrome c oxidase subunit 5B): Cytochrome c oxidase subunit 5B, mitochondrial
- COX4I1 (cytochrome c oxidase subunit 4I1): Cytochrome c oxidase subunit 4 isoform 1, mitochondrial
- COX8A (cytochrome c oxidase subunit 8A): Cytochrome c oxidase subunit 8A, mitochondrial
- COX6B1 (cytochrome c oxidase subunit 6B1): Cytochrome c oxidase subunit 6B1
- COX7A2 (cytochrome c oxidase subunit 7A2): Cytochrome c oxidase subunit 7A2, mitochondrial
- COX2 (cytochrome c oxidase subunit II): Cytochrome c oxidase subunit 2
- COX6A1 (cytochrome c oxidase subunit 6A1): Cytochrome c oxidase subunit 6A1, mitochondrial
- COX7C (cytochrome c oxidase subunit 7C): Cytochrome c oxidase subunit 7C, mitochondrial
- MT-CO3: Cytochrome c oxidase subunit 3
- COX6C (cytochrome c oxidase subunit 6C): Cytochrome c oxidase subunit 6C
- COX7B (cytochrome c oxidase subunit 7B): Cytochrome c oxidase subunit 7B, mitochondrial
- MT-CO1: Cytochrome c oxidase subunit 1

Synonyms: Cytochrome c oxidase (EC 1.9.3.1), mitochondrial; Complex IV, liver; COX
Functions: generation of precursor metabolites and energy; aerobic respiration; protein binding; hydrogen transport; respiratory electron transport chain; mitochondrial inner membrane
